DNA nucleotidylexotransferase
Rhea reaction RHEA:22508 (part 2 of 4)

Enzyme classification: EC 2.7.7.31, DNA nucleotidylexotransferase; EC 2.7.7.49, RNA-directed DNA polymerase; EC 2.7.7.7, DNA-directed DNA polymerase
Equation: DNA(n) + a 2'-deoxyribonucleoside 5'-triphosphate = DNA(n+1) + diphosphate
Left side:
- DNA(n): POLYMER:17339; formula H2O(C5H7O5PR)n, charge (0)(-1)n; polymer of CHEBI:173112
- a 2'-deoxyribonucleoside 5'-triphosphate [2'-deoxyribonucleoside 5'-triphosphate(4−)]: CHEBI:61560; formula C5H8O12P3R, charge -4; SMILES *[C@H]1C[C@H](O)[C@@H](COP(=O)([O-])OP(=O)([O-])OP(=O)([O-])[O-])O1
Right side:
- DNA(n+1): POLYMER:17340; formula H2O(C5H7O5PR)n+1, charge (0)(-1)n+1; polymer of CHEBI:173112
- diphosphate [diphosphate(3−)]: CHEBI:33019; formula HO7P2, charge -3; SMILES O=P([O-])([O-])OP(=O)([O-])O
Status: approved, chemically balanced.
Gene Ontology function: GO:0034061 DNA polymerase activity
Cross-references: EcoCyc DNA-NUCLEOTIDYLEXOTRANSFERASE-RXN; MetaCyc DNA-NUCLEOTIDYLEXOTRANSFERASE-RXN; EcoCyc DNA-DIRECTED-DNA-POLYMERASE-RXN; MetaCyc DNA-DIRECTED-DNA-POLYMERASE-RXN; KEGG R00379
General form of 2 reaction(s):
- dZTP + DNA(n) = DNA(n)-Z + diphosphate (RHEA:67728)
- DNA(n) + dCTP = DNA(n)-C + diphosphate (RHEA:86319)

- Duck hepatitis B virus (isolate brown Shanghai duck S5) (DHBV): P, Protein P (P17192; by sequence model)
- Duck hepatitis B virus (isolate white Shanghai duck S31) (DHBV): P, Protein P (P17193; by sequence model)
- Duck hepatitis B virus (strain China) (DHBV): P, Protein P (P30028; by sequence model)
- Duck hepatitis B virus (strain Germany/DHBV-3) (DHBV): P, Protein P (P0C691; by sequence model)
- Duck hepatitis B virus (strain United States/DHBV-16) (DHBV): P, Protein P (P03162; by sequence model)
- Ectopseudomonas mendocina (strain ymp) (Pseudomonas mendocina): dinB, DNA polymerase IV (A4XT24; by sequence model); dnaE2, Error-prone DNA polymerase (A4XTN0; by sequence model)
- Elephantid herpesvirus 1 (isolate Asian elephant/Berlin/Kiba/1998) (EIHV-1) (Elephant endotheliotropic herpesvirus): DNA polymerase catalytic subunit (Q9DKT8)
- Enterobacter sp. (strain 638): dinB, DNA polymerase IV (A4W6W8; by sequence model)
- Enterobacteria phage PRD1 (Bacteriophage PRD1): I, DNA-directed DNA polymerase (P10479)
- Enterobacteria phage T3 (Bacteriophage T3): 5, DNA-directed DNA polymerase (P20311; by sequence model)
- Epstein-Barr virus (strain AG876) (HHV-4) (Human herpesvirus 4): BALF5, DNA polymerase catalytic subunit (Q1HVC1)
- Epstein-Barr virus (strain B95-8) (HHV-4) (Human herpesvirus 4): BALF5, DNA polymerase catalytic subunit (P03198)
- Equine herpesvirus 1 (strain Ab4p) (EHV-1) (Equine abortion virus): 30, DNA polymerase catalytic subunit (P28858)
- Equine herpesvirus 1 (strain V592) (EHV-1) (Equine abortion virus): 30, DNA polymerase catalytic subunit (Q6S6P1)
- Equine herpesvirus 2 (strain 86/87) (EHV-2): 9, DNA polymerase catalytic subunit (P52367)
- Equine infectious anemia virus (isolate 1369) (EIAV): pol, Pol polyprotein (P11204; by sequence model)
- Equine infectious anemia virus (isolate CL22) (EIAV): pol, Pol polyprotein (P32542; by sequence model)
- Equine infectious anemia virus (strain Wyoming) (EIAV): pol, Pol polyprotein (P03371; by sequence model)
- Eremothecium gossypii (strain ATCC 10895 / CBS 109.51 / FGSC 9923 / NRRL Y-1056) (Yeast) (Ashbya gossypii): POL2, DNA polymerase epsilon catalytic subunit A (Q752B8; by similarity)
- Escherichia coli (strain ATCC 8739 / DSM 1576 / NBRC 3972 / NCIMB 8545 / WDCM 00012 / Crooks): dinB, DNA polymerase IV (B1J100; by sequence model)
- Escherichia coli (strain UTI89 / UPEC): dinB, DNA polymerase IV (Q1RFU0; by sequence model)
- Escherichia coli O139:H28 (strain E24377A / ETEC): dinB, DNA polymerase IV (A7ZHZ2; by sequence model)
- Escherichia coli O157:H7: holE, DNA polymerase III subunit theta (P0ABT0); dinB, DNA polymerase IV (Q8X7Q1; by sequence model); dnaE, DNA polymerase III subunit alpha (Q8X8X5)
- Escherichia coli O1:K1 / APEC: dinB, DNA polymerase IV (A1A7U2; by sequence model)
- Escherichia coli O6:H1 (strain CFT073 / ATCC 700928 / UPEC): holE, DNA polymerase III subunit theta (P0ABS9); dinB, DNA polymerase IV (P59477); dnaE, DNA polymerase III subunit alpha (Q8FL05)
- Escherichia coli O6:K15:H31 (strain 536 / UPEC): dinB, DNA polymerase IV (Q0TL85; by sequence model)
- Escherichia coli O9:H4 (strain HS): dinB, DNA polymerase IV (A7ZWJ6; by sequence model)
- Escherichia fergusonii: dinB, DNA polymerase IV (P58963; by sequence model)
- Escherichia phage Phieco32 (Escherichia coli phage phi32): 53, DNA-directed DNA polymerase (B0FIL5; by similarity)
- Eulemur macaco (Black lemur) (Petterus macaco): DNTT, DNA nucleotidylexotransferase (A4PCD4; by similarity)
- Euplotes aediculatus (Ciliate): Telomerase reverse transcriptase (O00939; by sequence model)
- Exiguobacterium artemiae (strain DSM 17290 / CCUG 55495 / CIP 109462 / JCM 13490 / 255-15) (Exiguobacterium sibiricum): dinB, DNA polymerase IV (B1YK83; by sequence model)
- Feline endogenous virus ECE1: pol, Pol polyprotein (P31792; by sequence model)
- Feline foamy virus (FFV) (Feline syncytial virus): pol, Pro-Pol polyprotein (O93209; by sequence model)
- Feline immunodeficiency virus (isolate Petaluma) (FIV): pol, Pol polyprotein (P16088; by sequence model)
- Feline immunodeficiency virus (isolate TM2) (FIV): pol, Pol polyprotein (P31822; by sequence model)
- Feline immunodeficiency virus (strain San Diego) (FIV): pol, Pol polyprotein (P19028; by sequence model)
- Feline leukemia virus: pol, Gag-Pol polyprotein (P10273; by sequence model)
- Figwort mosaic virus (strain DxS) (FMV): ORF V, Enzymatic polyprotein (P09523; by sequence model)
- Fowl adenovirus A serotype 1 (strain CELO / Phelps) (FAdV-1) (Avian adenovirus gal1 (strain Phelps)): POL, DNA polymerase (Q64751; by sequence model)
- Fowlpox virus (strain NVSL) (FPV): POL, DNA polymerase (P21402)
- Francisella philomiragia subsp. philomiragia (strain ATCC 25017 / CCUG 19701 / FSC 153 / O#319-036): dinB, DNA polymerase IV (B0TZS5; by sequence model)
- Francisella tularensis subsp. holarctica (strain FTNF002-00 / FTA): dinB, DNA polymerase IV (A7NC07; by sequence model)
- Francisella tularensis subsp. holarctica (strain LVS): dinB, DNA polymerase IV (Q2A3L2; by sequence model)
- Francisella tularensis subsp. holarctica (strain OSU18): dinB, DNA polymerase IV (Q0BM23; by sequence model)
- Francisella tularensis subsp. mediasiatica (strain FSC147): dinB, DNA polymerase IV (B2SH34; by sequence model)
- Francisella tularensis subsp. novicida (strain ATCC 15482 / CCUG 33449 / U112): dinB, DNA polymerase IV (A0Q6K9; by sequence model)
- Friend murine leukemia virus (isolate 57) (FrMLV): pol, Gag-Pol polyprotein (P26810; by sequence model)
- Friend murine leukemia virus (isolate FB29) (FrMLV): pol, Gag-Pol polyprotein (P26809; by sequence model)
- Friend murine leukemia virus (isolate PVC-211) (FrMLV): pol, Gag-Pol polyprotein (P26808; by sequence model)
- Frog virus 3 (isolate Goorha) (FV-3): FV3-060R, Putative DNA polymerase 060R (Q6GZR5)
- Fusobacterium nucleatum subsp. nucleatum (strain ATCC 25586 / DSM 15643 / BCRC 10681 / CIP 101130 / JCM 8532 / KCTC 2640 / LMG 13131 / VPI 4355): dinB, DNA polymerase IV (Q8REB0; by sequence model)
- Gallid herpesvirus 2 (strain Chicken/Md5/ATCC VR-987) (GaHV-2) (Marek's disease herpesvirus type 1): MDV043, DNA polymerase catalytic subunit (Q9E6N9)
- Gallus gallus (Chicken): PRIMPOL, DNA-directed primase/polymerase protein (A0A3Q2TTB3; physiological direction left-to-right; by similarity); POL, Retrovirus-related Pol polyprotein (P10399); DNTT, DNA nucleotidylexotransferase (P36195; by similarity); POLG, DNA polymerase subunit gamma-1 (Q92076)
- Gibbon ape leukemia virus (GALV): pol, Gag-Pol polyprotein (P21414; by sequence model)
- Gibbon hepatitis B virus subtype ayw3q (isolate Hope) (HBVgbn): P, Protein P (P87744; by sequence model)
- Gillisella ampelina (strain ATCC BAA-846 / DSM 112012 / S4) (Agrobacterium vitis): dnaE2, Error-prone DNA polymerase (B9JWL2; by sequence model)
- Glaesserella parasuis serovar 5 (strain SH0165) (Haemophilus parasuis): dinB, DNA polymerase IV (B8F542; by sequence model)
- Gluconobacter oxydans (strain 621H) (Gluconobacter suboxydans): dinB, DNA polymerase IV (Q5FSM8; by sequence model); dnaE2, Error-prone DNA polymerase (Q5HXU1)
- Glycine max (Soybean) (Glycine hispida): POLD1, DNA polymerase delta catalytic subunit (O48901)
- Gorilla hepatitis B virus (isolate Cameroon/gor97) (HBVgor): P, Protein P (Q9YPV8; by sequence model)
- Ground squirrel hepatitis virus (strain 27) (GSHV): P, Protein P (P03161; by sequence model)
- Guinea pig cytomegalovirus (strain 22122) (GPCMV): UL54, DNA polymerase (Q69025)
- Haemophilus influenzae (strain ATCC 51907 / DSM 11121 / KW20 / Rd): polA, DNA polymerase I (P43741); dnaE, DNA polymerase III subunit alpha (P43743); dnaQ, DNA polymerase III subunit epsilon (P43745); dnaX, DNA polymerase III subunit tau/gamma (P43746); holA, DNA polymerase III subunit delta (P43747); holB, DNA polymerase III subunit delta' (P43748); holC, DNA polymerase III subunit chi (P43749); holD, DNA polymerase III subunit psi (P43750)
- Hahella chejuensis (strain KCTC 2396): dnaE2, Error-prone DNA polymerase (Q2SJZ6; by sequence model)
- Halalkalibacterium halodurans (strain ATCC BAA-125 / DSM 18197 / FERM 7344 / JCM 9153 / C-125) (Bacillus halodurans): dnaE, DNA polymerase III subunit alpha (Q9K838); dinB2, DNA polymerase IV 2 (Q9K9A8); polC, DNA polymerase III PolC-type (Q9KA72; by sequence model); dinB1, DNA polymerase IV 1 (Q9KCU7)
- Haloarcula marismortui (strain ATCC 43049 / DSM 3752 / JCM 8966 / VKM B-1809) (Halobacterium marismortui): polC, DNA polymerase II large subunit (Q5UZ40; by sequence model)
- Halobacterium salinarum (strain ATCC 29341 / DSM 671 / R1): dbh, DNA polymerase IV (B0R4P0; by sequence model); polB, DNA polymerase II small subunit (B0R7U1; by sequence model)
- Halobacterium salinarum (strain ATCC 700922 / JCM 11081 / NRC-1) (Halobacterium halobium): polB, DNA polymerase II small subunit (Q9HMR7); polC, DNA polymerase II large subunit (Q9HMX8); dbh, DNA polymerase IV (Q9HQT4; by sequence model)
- Haloquadratum walsbyi (strain DSM 16790 / HBSQ001): polC, DNA polymerase II large subunit (Q18ER3; by sequence model)
- Halorhodospira halophila (strain DSM 244 / SL1) (Ectothiorhodospira halophila (strain DSM 244 / SL1)): dinB, DNA polymerase IV (A1WY69; by sequence model)
- Hamster intracisternal a-particle H18 (IAP-H18): pol, Intracisternal A-particle Pol-related polyprotein (P04026; by sequence model)
- Helicobacter pylori (strain ATCC 700392 / 26695) (Campylobacter pylori): polA, DNA polymerase I (P56105); dnaE, DNA polymerase III subunit alpha (P56157)
- Helicobacter pylori (strain J99 / ATCC 700824) (Campylobacter pylori J99): polA, DNA polymerase I (Q9ZJE9); dnaE, DNA polymerase III subunit alpha (Q9ZJF9)
- Heliothis virescens ascovirus 3e (HvAV-3e): ORF1, DNA polymerase (A4KX57)
- Hepatitis B virus genotype A1 subtype adw (isolate Philippines/pFDW294/1988) (HBV-A): P, Protein P (Q02314; by sequence model)
- Hepatitis B virus genotype A1 subtype adw2 (isolate South Africa/84/2001) (HBV-A): P, Protein P (Q91C36; by sequence model)
- Hepatitis B virus genotype A2 (isolate Japan/11D11HCCW/1998) (HBV-A): P, Protein P (O91533; by sequence model)
- Hepatitis B virus genotype A2 subtype adw (isolate Japan/Nishioka/1983) (HBV-A): P, Protein P (P03158; by sequence model)
- Hepatitis B virus genotype A2 subtype adw2 (isolate Germany/991/1990) (HBV-A): P, Protein P (P17100; by sequence model)
- Hepatitis B virus genotype A2 subtype adw2 (strain Rutter 1979) (HBV-A): P, Protein P (P03159; by sequence model)
- Hepatitis B virus genotype A3 (isolate Cameroon/CMR711/1994) (HBV-A): P, Protein P (Q4R1R9; by sequence model)
- Hepatitis B virus genotype A3 (isolate Cameroon/CMR983/1994) (HBV-A): P, Protein P (Q4R1S7; by sequence model)
- Hepatitis B virus genotype B/C subtype adw (isolate Okinawa/pODW282/1998) (HBV-B): P, Protein P (P17395; by sequence model)
- Hepatitis B virus genotype B1 (isolate Japan/Ry30/2002) (HBV-B): P, Protein P (P0C676; by sequence model)
- Hepatitis B virus genotype B1 (isolate Japan/Yamagata-2/1998) (HBV-B): P, Protein P (Q9QBF1; by sequence model)
- Hepatitis B virus genotype B1 subtype adw (isolate Japan/pJDW233/1988) (HBV-B): P, Protein P (P17394; by sequence model)
- Hepatitis B virus genotype B2 (isolate Indonesia/pIDW420/1988) (HBV-B): P, Protein P (P17393; by sequence model)
- Hepatitis B virus genotype B2 (isolate Vietnam/16091/1992) (HBV-B): P, Protein P (Q9PX62; by sequence model)
- Hepatitis B virus genotype B2 (isolate Vietnam/9873/1997) (HBV-B): P, Protein P (Q9QAB8; by sequence model)
- Hepatitis B virus genotype B2 subtype adw (isolate China/patient4/1996) (HBV-B): P, Protein P (Q67925; by sequence model)
- Hepatitis B virus genotype C (isolate Vietnam/3270/2000) (HBV-C): P, Protein P (Q9E6S5; by sequence model)
- Hepatitis B virus genotype C subtype ad (isolate Japan/S-179/1988) (HBV-C): P, Protein P (P03157; by sequence model)
- Hepatitis B virus genotype C subtype adr (isolate Japan/A4/1994) (HBV-C): P, Protein P (Q81165; by sequence model)
- Hepatitis B virus genotype C subtype adr (isolate Japan/Nishioka/1983) (HBV-C): P, Protein P (P0C688; by sequence model)
- Hepatitis B virus genotype C subtype adr (isolate Korea/Kim/1989) (HBV-C): P, Protein P (P31870; by sequence model)
- Hepatitis B virus genotype C subtype adr (strain Japan/adr4/1983) (HBV-C): P, Protein P (P12933; by sequence model)
- Hepatitis B virus genotype C subtype ar (isolate Japan/S-207/1988) (HBV-C): P, Protein P (Q9YZR5; by sequence model)
- Hepatitis B virus genotype C subtype ayr (isolate Human/Japan/Okamoto/-) (HBV-C): P, Protein P (Q69028; by sequence model)
- Hepatitis B virus genotype C subtype ayw (isolate Australia/AustRC/1992) (HBV-C): P, Protein P (P0C690; by sequence model)
- Hepatitis B virus genotype C subtype ayw (isolate China/Tibet127/2002) (HBV-C): P, Protein P (Q913A7; by sequence model)
- Hepatitis B virus genotype D (isolate France/alpha1/1989) (HBV-D): P, Protein P (P24024; by sequence model)
- Hepatitis B virus genotype D (isolate Germany/1-91/1991) (HBV-D): P, Protein P (O56655; by sequence model)
- Hepatitis B virus genotype D subtype adw (isolate United Kingdom/adyw/1979) (HBV-D): P, Protein P (P03155; by sequence model)
- Hepatitis B virus genotype D subtype ayw (isolate Australia/AustKW/1991) (HBV-D): P, Protein P (P0C679; by sequence model)
- Hepatitis B virus genotype D subtype ayw (isolate France/Tiollais/1979) (HBV-D): P, Protein P (P03156; by sequence model)
- Hepatitis B virus genotype D subtype ayw (isolate Italy/CI/1992) (HBV-D): P, Protein P (Q67878; by sequence model)
- Hepatitis B virus genotype D subtype ayw (isolate Japan/JYW796/1988) (HBV-D): P, Protein P (Q9QMI1; by sequence model)
- Hepatitis B virus genotype E (isolate Chimpanzee/Ch195/1999) (HBV-E): P, Protein P (Q9QAW8; by sequence model)
- Hepatitis B virus genotype E (isolate Cote d'Ivoire/ABI-129/2003) (HBV-E): P, Protein P (Q80IU7; by sequence model)
- Hepatitis B virus genotype E (isolate Cote d'Ivoire/ABI-212/2003) (HBV-E): P, Protein P (Q80IU4; by sequence model)
- Hepatitis B virus genotype E subtype ayw4 (isolate Kou) (HBV-E): P, Protein P (Q69602; by sequence model)
- Hepatitis B virus genotype F1 (isolate Argentina/sa11/2000) (HBV-F): P, Protein P (Q99HS4; by sequence model)
- Hepatitis B virus genotype F1 subtype adw4 (isolate El Salvador/1116Sal/1997) (HBV-F): P, Protein P (Q8JMY4; by sequence model)
- Hepatitis B virus genotype F2 (isolate Argentina/sa16/2000) (HBV-F): P, Protein P (Q99HR5; by sequence model)
- Hepatitis B virus genotype F2 (isolate Brazil/w4B) (HBV-F): P, Protein P (Q05486; by sequence model)
- Hepatitis B virus genotype F2 subtype adw4q (isolate Senegal/9203) (HBV-F): P, Protein P (Q69605; by sequence model)
- Hepatitis B virus genotype G (isolate IG29227/2000) (HBV-G): P, Protein P (Q9IBI4; by sequence model)
- Hepatitis B virus genotype G (isolate United States/USG17/2002) (HBV-G): P, Protein P (Q8QZQ2; by sequence model)
- Hepatitis B virus genotype H (isolate United States/LAS2523/2002) (HBV-H): P, Protein P (Q8JMY7; by sequence model)
- Hepatitis B virus genotype H subtype adw4 (isolate Nicaragua/1853Nic/1997) (HBV-H): P, Protein P (Q8JN08; by sequence model)
- Hepatitis B virus genotype H subtype adw4 (isolate Nicaragua/2928Nic/1997) (HBV-H): P, Protein P (Q8JMZ7; by sequence model)
- Heron hepatitis B virus (HHBV): P, Protein P (P13846; by sequence model)
- His1 virus (isolate Australia/Victoria) (His1V) (Haloarcula hispanica virus 1): DNA polymerase (Q25BI3)
- Human T-cell leukemia virus 1 (isolate Caribbea HS-35 subtype A) (HTLV-1): gag-pro-pol, Gag-Pro-Pol polyprotein (P14078; by sequence model)
- Human T-cell leukemia virus 1 (isolate Melanesia mel5 subtype C) (HTLV-1): gag-pro-pol, Gag-Pro-Pol polyprotein (P0C211; by sequence model)
- Human T-cell leukemia virus 1 (strain Japan ATK-1 subtype A) (HTLV-1): gag-pro-pol, Gag-Pro-Pol polyprotein (P03362; by sequence model)
- Human T-cell leukemia virus 2 (HTLV-2): gag-pro-pol, Gag-Pro-Pol polyprotein (P03363; by sequence model)
- Human T-cell leukemia virus 3 (strain 2026ND) (HTLV-3): gag-pro-pol, Gag-Pro-Pol polyprotein (Q0R5R2; by sequence model)
- Human T-cell leukemia virus 3 (strain Pyl43) (HTLV-3): gag-pro-pol, Gag-Pro-Pol polyprotein (Q4U0X6; by sequence model)
- Human adenovirus A serotype 12 (HAdV-12) (Human adenovirus 12): POL, DNA polymerase (P06538; by sequence model)
- Human adenovirus B serotype 7 (HAdV-7) (Human adenovirus 7): POL, DNA polymerase (P05664; by sequence model)
- Human adenovirus C serotype 5 (HAdV-5) (Human adenovirus 5): POL, DNA polymerase (P04495; by sequence model)
- Human adenovirus E serotype 4 (HAdV-4) (Human adenovirus 4): POL, DNA polymerase (P87503; by sequence model)
- Human adenovirus F serotype 40 (HAdV-40) (Human adenovirus 40): POL, DNA polymerase (P48311; by sequence model)
- Human cytomegalovirus (strain AD169) (HHV-5) (Human herpesvirus 5): UL54, DNA polymerase catalytic subunit (P08546)
- Human cytomegalovirus (strain Merlin) (HHV-5) (Human herpesvirus 5): UL54, DNA polymerase catalytic subunit (Q6SW77)
- Human herpesvirus 1 (strain 17) (HHV-1) (Human herpes simplex virus 1): UL30, DNA polymerase catalytic subunit (P04293)
- Human herpesvirus 1 (strain Angelotti) (HHV-1) (Human herpes simplex virus 1): UL30, DNA polymerase catalytic subunit (P07917)
- Human herpesvirus 1 (strain KOS) (HHV-1) (Human herpes simplex virus 1): UL30, DNA polymerase catalytic subunit (P04292)
- Human herpesvirus 1 (strain SC16) (HHV-1) (Human herpes simplex virus 1): UL30, DNA polymerase catalytic subunit (P09854)
- Human herpesvirus 2 (strain 186) (HHV-2) (Human herpes simplex virus 2): UL30, DNA polymerase catalytic subunit (P07918)
- Human herpesvirus 2 (strain HG52) (HHV-2) (Human herpes simplex virus 2): UL30, DNA polymerase catalytic subunit (P89453)
- Human herpesvirus 4 (strain GD1) (HHV-4): BALF5, DNA polymerase catalytic subunit (Q3KSP1)
- Human herpesvirus 6A (strain Uganda-1102) (HHV-6 variant A) (Human B lymphotropic virus): U38, DNA polymerase catalytic subunit (P28857)
- Human herpesvirus 6B (strain Z29) (HHV-6 variant B) (Human B lymphotropic virus): U38, DNA polymerase catalytic subunit (Q9QJ32)
- Human herpesvirus 7 (strain JI) (HHV-7) (Human T lymphotropic virus): U38, DNA polymerase catalytic subunit (P52342)
- Human herpesvirus 8 type P (isolate GK18) (HHV-8) (Kaposi's sarcoma-associated herpesvirus): ORF9, DNA polymerase catalytic subunit (Q2HRD0)
- Human immunodeficiency virus type 1 group M subtype A (isolate MAL) (HIV-1): gag-pol, Gag-Pol polyprotein (P04588; by sequence model)
- Human immunodeficiency virus type 1 group M subtype A (isolate U455) (HIV-1): gag-pol, Gag-Pol polyprotein (P24740; by sequence model)
- Human immunodeficiency virus type 1 group M subtype B (isolate ARV2/SF2) (HIV-1): gag-pol, Gag-Pol polyprotein (P03369; by sequence model)
- Human immunodeficiency virus type 1 group M subtype B (isolate BH5) (HIV-1): gag-pol, Gag-Pol polyprotein (P04587; by sequence model)
- Human immunodeficiency virus type 1 group M subtype B (isolate BRU/LAI) (HIV-1): gag-pol, Gag-Pol polyprotein (P03367; by sequence model)
- Human immunodeficiency virus type 1 group M subtype B (isolate HXB2) (HIV-1): gag-pol, Gag-Pol polyprotein (P04585; by sequence model)
- Human immunodeficiency virus type 1 group M subtype B (isolate JRCSF) (HIV-1): gag-pol, Gag-Pol polyprotein (P20875; by sequence model)
- Human immunodeficiency virus type 1 group M subtype B (isolate LW123) (HIV-1): gag-pol, Gag-Pol polyprotein (P0C6F2; by sequence model)
- Human immunodeficiency virus type 1 group M subtype B (isolate MN) (HIV-1): gag-pol, Gag-Pol polyprotein (P05961; by sequence model)
- Human immunodeficiency virus type 1 group M subtype B (isolate NY5) (HIV-1): gag-pol, Gag-Pol polyprotein (P12497; by sequence model)
- Human immunodeficiency virus type 1 group M subtype B (isolate OYI) (HIV-1): gag-pol, Gag-Pol polyprotein (P20892; by sequence model)
- Human immunodeficiency virus type 1 group M subtype B (isolate RF/HAT3) (HIV-1): gag-pol, Gag-Pol polyprotein (P05959; by sequence model)
- Human immunodeficiency virus type 1 group M subtype B (isolate YU-2) (HIV-1): gag-pol, Gag-Pol polyprotein (P35963; by sequence model)
- Human immunodeficiency virus type 1 group M subtype B (strain 89.6) (HIV-1): gag-pol, Gag-Pol polyprotein (Q73368; by sequence model)
- Human immunodeficiency virus type 1 group M subtype C (isolate 92BR025) (HIV-1): gag-pol, Gag-Pol polyprotein (O12158; by sequence model)
- Human immunodeficiency virus type 1 group M subtype C (isolate ETH2220) (HIV-1): gag-pol, Gag-Pol polyprotein (Q75002; by sequence model)
- Human immunodeficiency virus type 1 group M subtype D (isolate ELI) (HIV-1): gag-pol, Gag-Pol polyprotein (P04589; by sequence model)
- Human immunodeficiency virus type 1 group M subtype D (isolate NDK) (HIV-1): gag-pol, Gag-Pol polyprotein (P18802; by sequence model)
- Human immunodeficiency virus type 1 group M subtype D (isolate Z2/CDC-Z34) (HIV-1): gag-pol, Gag-Pol polyprotein (P12499; by sequence model)
- Human immunodeficiency virus type 1 group M subtype F1 (isolate 93BR020) (HIV-1): gag-pol, Gag-Pol polyprotein (O89290; by sequence model)
- Human immunodeficiency virus type 1 group M subtype F1 (isolate VI850) (HIV-1): gag-pol, Gag-Pol polyprotein (Q9QSR3; by sequence model)
- Human immunodeficiency virus type 1 group M subtype F2 (isolate MP255) (HIV-1): gag-pol, Gag-Pol polyprotein (Q9QBZ5; by sequence model)
- Human immunodeficiency virus type 1 group M subtype F2 (isolate MP257) (HIV-1): gag-pol, Gag-Pol polyprotein (Q9QBZ1; by sequence model)
- Human immunodeficiency virus type 1 group M subtype G (isolate 92NG083) (HIV-1): gag-pol, Gag-Pol polyprotein (O41798; by sequence model)
- Human immunodeficiency virus type 1 group M subtype G (isolate SE6165) (HIV-1): gag-pol, Gag-Pol polyprotein (O89940; by sequence model)
- Human immunodeficiency virus type 1 group M subtype H (isolate 90CF056) (HIV-1): gag-pol, Gag-Pol polyprotein (O93215; by sequence model)
- Human immunodeficiency virus type 1 group M subtype H (isolate VI991) (HIV-1): gag-pol, Gag-Pol polyprotein (Q9Q720; by sequence model)
- Human immunodeficiency virus type 1 group M subtype J (isolate SE9173) (HIV-1): gag-pol, Gag-Pol polyprotein (Q9WC63; by sequence model)
- Human immunodeficiency virus type 1 group M subtype J (isolate SE9280) (HIV-1): gag-pol, Gag-Pol polyprotein (Q9WC54; by sequence model)
- Human immunodeficiency virus type 1 group M subtype K (isolate 96CM-MP535) (HIV-1): gag-pol, Gag-Pol polyprotein (Q9QBY3; by sequence model)
- Human immunodeficiency virus type 1 group M subtype K (isolate 97ZR-EQTB11) (HIV-1): gag-pol, Gag-Pol polyprotein (Q9QBZ9; by sequence model)
- Human immunodeficiency virus type 1 group N (isolate YBF106) (HIV-1): gag-pol, Gag-Pol polyprotein (Q9IDV9; by sequence model)
- Human immunodeficiency virus type 1 group N (isolate YBF30) (HIV-1): gag-pol, Gag-Pol polyprotein (O91080; by sequence model)
- Human immunodeficiency virus type 1 group O (isolate ANT70) (HIV-1): gag-pol, Gag-Pol polyprotein (Q77373; by sequence model)
- Human immunodeficiency virus type 1 group O (isolate MVP5180) (HIV-1): gag-pol, Gag-Pol polyprotein (Q79666; by sequence model)
- Human immunodeficiency virus type 2 subtype A (isolate BEN) (HIV-2): gag-pol, Gag-Pol polyprotein (P18096; by sequence model)
- Human immunodeficiency virus type 2 subtype A (isolate CAM2) (HIV-2): gag-pol, Gag-Pol polyprotein (P24107; by sequence model)
- Human immunodeficiency virus type 2 subtype A (isolate D194) (HIV-2): gag-pol, Gag-Pol polyprotein (P17757; by sequence model)
- Human immunodeficiency virus type 2 subtype A (isolate Ghana-1) (HIV-2): gag-pol, Gag-Pol polyprotein (P18042; by sequence model)
- Human immunodeficiency virus type 2 subtype A (isolate KR) (HIV-2): gag-pol, Gag-Pol polyprotein (Q74120; by sequence model)
- Human immunodeficiency virus type 2 subtype A (isolate NIH-Z) (HIV-2): gag-pol, Gag-Pol polyprotein (P05962; by sequence model)
- Human immunodeficiency virus type 2 subtype A (isolate ROD) (HIV-2): gag-pol, Gag-Pol polyprotein (P04584; by sequence model)
- Human immunodeficiency virus type 2 subtype A (isolate SBLISY) (HIV-2): gag-pol, Gag-Pol polyprotein (P12451; by sequence model)
- Human immunodeficiency virus type 2 subtype A (isolate ST) (HIV-2): gag-pol, Gag-Pol polyprotein (P20876; by sequence model)
- Human immunodeficiency virus type 2 subtype B (isolate D205) (HIV-2): gag-pol, Gag-Pol polyprotein (P15833; by sequence model)
- Human immunodeficiency virus type 2 subtype B (isolate EHO) (HIV-2): gag-pol, Gag-Pol polyprotein (Q89928; by sequence model)
- Human immunodeficiency virus type 2 subtype B (isolate UC1) (HIV-2): gag-pol, Gag-Pol polyprotein (Q76634; by sequence model)
- Human spumaretrovirus (SFVcpz(hu)) (Human foamy virus): pol, Pro-Pol polyprotein (P14350; by sequence model)
- Ictalurid herpesvirus 1 (strain Auburn) (IcHV-1) (Channel catfish herpesvirus): 57/58, DNA polymerase (P28859)
- Idiomarina loihiensis (strain ATCC BAA-735 / DSM 15497 / L2-TR): dnaE2, Error-prone DNA polymerase (Q5QUT9; by sequence model)
- Invertebrate iridescent virus 3 (IIV-3) (Mosquito iridescent virus): IIV3-120R, DNA polymerase 120R (Q196U0)
- Invertebrate iridescent virus 6 (IIV-6) (Chilo iridescent virus): DPOL, DNA polymerase 037L (Q9QSK2)
- Jembrana disease virus (JDV): gag-pol, Gag-Pol polyprotein (Q82851; by sequence model)
- Kluyveromyces lactis (strain ATCC 8585 / CBS 2359 / DSM 70799 / NBRC 1267 / NRRL Y-1140 / WM37) (Yeast) (Candida sphaerica): DNA polymerase (P05468); RF1, DNA polymerase (P09804); POL2, DNA polymerase epsilon catalytic subunit A (Q6CUS7; by similarity)
- Koala retrovirus (KoRV): pro-pol, Gag-Pol polyprotein (Q9TTC1; by sequence model)
- Komagataella pastoris (Yeast) (Pichia pastoris): MIP1, DNA polymerase gamma (Q01941)
- Lacticaseibacillus paracasei (strain ATCC 334 / BCRC 17002 / CCUG 31169 / CIP 107868 / KCTC 3260 / NRRL B-441) (Lactobacillus paracasei): polC, DNA polymerase III PolC-type (Q038M0; by sequence model)
- Lactiplantibacillus plantarum (strain ATCC BAA-793 / NCIMB 8826 / WCFS1) (Lactobacillus plantarum): dinB, DNA polymerase IV (Q88V07; by sequence model); polC, DNA polymerase III PolC-type (Q88VK2; by sequence model)
- Lactococcus lactis subsp. cremoris (Streptococcus cremoris): ltrA, Group II intron-encoded protein LtrA (P0A3U0; by sequence model)
- Lactococcus lactis subsp. cremoris (strain MG1363): dinB, DNA polymerase IV (A2RNH9; by sequence model); polA, DNA polymerase I (O32801); dnaN, Beta sliding clamp (O54376); ltrA, Group II intron-encoded protein LtrA (P0A3U1; by sequence model)
- Lactococcus lactis subsp. cremoris (strain SK11): dinB, DNA polymerase IV (Q02WA3; by sequence model)
- Lactococcus lactis subsp. lactis (strain IL1403) (Streptococcus lactis): polA, DNA polymerase I (Q9CDS1); polC, DNA polymerase III PolC-type (Q9CDT7; by sequence model); dinB, DNA polymerase IV (Q9CE21; by sequence model); dnaE, DNA polymerase III subunit alpha (Q9CI70)
- Latilactobacillus sakei subsp. sakei (strain 23K) (Lactobacillus sakei subsp. sakei): polC, DNA polymerase III PolC-type (Q38W73; by sequence model)
- Legionella pneumophila (strain Corby): dinB, DNA polymerase IV (A5IH02; by sequence model)
- Legionella pneumophila (strain Lens): dinB, DNA polymerase IV (Q5WYY8; by sequence model)
- Legionella pneumophila (strain Paris): dinB, DNA polymerase IV (Q5X7J1; by sequence model)
- Legionella pneumophila subsp. pneumophila (strain Philadelphia 1 / ATCC 33152 / DSM 7513): dinB, DNA polymerase IV (Q5ZY20; by sequence model)
- Leishmania donovani: DNA polymerase alpha catalytic subunit (O00874)
- Leptospira interrogans serogroup Icterohaemorrhagiae serovar Lai (strain 56601): dinB, DNA polymerase IV (Q8F8Q2; by sequence model)
- Leptospira interrogans serogroup Icterohaemorrhagiae serovar copenhageni (strain Fiocruz L1-130): dinB, DNA polymerase IV (Q72MY7; by sequence model)
- Levilactobacillus brevis (strain ATCC 367 / BCRC 12310 / CIP 105137 / JCM 1170 / LMG 11437 / NCIMB 947 / NCTC 947) (Lactobacillus brevis): polC, DNA polymerase III PolC-type (Q03QS9; by sequence model)
- Ligilactobacillus salivarius (strain UCC118) (Lactobacillus salivarius): polC, DNA polymerase III PolC-type (Q1WUF9; by sequence model)
- Limosilactobacillus reuteri (strain DSM 20016) (Lactobacillus reuteri): polC, DNA polymerase III PolC-type (A5VJD5; by sequence model)
- Listeria innocua serovar 6a (strain ATCC BAA-680 / CLIP 11262): dinB, DNA polymerase IV (Q92A40; by sequence model); polC, DNA polymerase III PolC-type (Q92C34; by sequence model)
- Listeria monocytogenes serotype 4a (strain HCC23): dinB, DNA polymerase IV (B8DBV7; by sequence model)
- Listeria monocytogenes serotype 4b (strain CLIP80459): dinB, DNA polymerase IV (C1KWR9; by sequence model)
- Listeria monocytogenes serotype 4b (strain F2365): dinB, DNA polymerase IV (Q71Y46; by sequence model); polC, DNA polymerase III PolC-type (Q720A2; by sequence model)
- Listeria monocytogenes serovar 1/2a (strain ATCC BAA-679 / EGD-e): dinB, DNA polymerase IV (Q8Y5T0; by sequence model); polC, DNA polymerase III PolC-type (Q8Y7G1; by sequence model)
- Listeria welshimeri serovar 6b (strain ATCC 35897 / DSM 20650 / CCUG 15529 / CIP 8149 / NCTC 11857 / SLCC 5334 / V8): polC, DNA polymerase III PolC-type (A0AIC1; by sequence model); dinB, DNA polymerase IV (A0AK80; by sequence model)
- Lymantria dispar multicapsid nuclear polyhedrosis virus (LdMNPV): POL, DNA polymerase (P30318)
- Macaca fascicularis (Crab-eating macaque) (Cynomolgus monkey): POLL, DNA polymerase lambda (Q4R380; by similarity)
- Maedi visna virus (strain 1514 / clone LV1-1KS1) (MVV) (Visna lentivirus): pol, Gag-Pol polyprotein (P23426; by sequence model)
- Maedi visna virus (strain 1514 / clone LV1-1KS2) (MVV) (Visna lentivirus): pol, Gag-Pol polyprotein (P23427; by sequence model)
- Maedi visna virus (strain 1514) (MVV) (Visna lentivirus): pol, Gag-Pol polyprotein (P03370; by sequence model)
- Maedi visna virus (strain KV1772) (MVV) (Visna lentivirus): pol, Gag-Pol polyprotein (P35956; by sequence model)
- Mannheimia succiniciproducens (strain KCTC 0769BP / MBEL55E): dinB, DNA polymerase IV (Q65TG8; by sequence model)
- Marinobacter nauticus (strain ATCC 700491 / DSM 11845 / VT8) (Marinobacter aquaeolei): dinB, DNA polymerase IV (A1U339; by sequence model)
- Marinomonas sp. (strain MWYL1): dinB, DNA polymerase IV (A6W1V6; by sequence model)
- Mesocricetus auratus (Golden hamster): POLD1, DNA polymerase delta catalytic subunit (P97283; by similarity)
- Mesorhizobium japonicum (strain LMG 29417 / CECT 9101 / MAFF 303099) (Mesorhizobium loti (strain MAFF 303099)): dnaE2, Error-prone DNA polymerase (Q98E34; by sequence model); dinB2, DNA polymerase IV 2 (Q98JM5); dinB1, DNA polymerase IV 1 (Q98LV1); dinB3, DNA polymerase IV 3 (Q98NW7)
- Metallosphaera sedula (strain ATCC 51363 / DSM 5348 / JCM 9185 / NBRC 15509 / TH2): dbh, DNA polymerase IV (A4YEC1; by sequence model)
- Methanocaldococcus jannaschii (strain ATCC 43067 / DSM 2661 / JAL-1 / JCM 10045 / NBRC 100440) (Methanococcus jannaschii): polB, DNA polymerase II small subunit (Q58113); pol, DNA polymerase (Q58295); polC, DNA polymerase II large subunit (Q59024)
- Methanocella arvoryzae (strain DSM 22066 / NBRC 105507 / MRE50): polC, DNA polymerase II large subunit (Q0W5U6; by sequence model)
- Methanococcoides burtonii (strain DSM 6242 / NBRC 107633 / OCM 468 / ACE-M): polC, DNA polymerase II large subunit (Q12TF2; by sequence model)
- Methanococcus maripaludis (strain C5 / ATCC BAA-1333): polC, DNA polymerase II large subunit (A4G0G9; by sequence model)
- Methanococcus maripaludis (strain C6 / ATCC BAA-1332): polC, DNA polymerase II large subunit (A9A8R5; by sequence model)
- Methanococcus maripaludis (strain C7 / ATCC BAA-1331): polC, DNA polymerase II large subunit (A6VI14; by sequence model)
- Methanococcus maripaludis (strain DSM 14266 / JCM 13030 / NBRC 101832 / S2 / LL): polC, DNA polymerase II large subunit (Q6M191; by sequence model)
- Methanococcus vannielii (strain ATCC 35089 / DSM 1224 / JCM 13029 / OCM 148 / SB): polC, DNA polymerase II large subunit (A6URH2; by sequence model)
- Methanococcus voltae: pol, DNA polymerase (P52025)
- Methanocorpusculum labreanum (strain ATCC 43576 / DSM 4855 / Z): polC, DNA polymerase II large subunit (A2SU54; by sequence model)
- Methanoculleus marisnigri (strain ATCC 35101 / DSM 1498 / JR1): dbh, DNA polymerase IV (A3CSG3; by sequence model); polC, DNA polymerase II large subunit (A3CXE7; by sequence model)
- Methanopyrus kandleri (strain AV19 / DSM 6324 / JCM 9639 / NBRC 100938): polC, DNA polymerase II large subunit (Q8TUV3; by sequence model)
- Methanosarcina acetivorans (strain ATCC 35395 / DSM 2834 / JCM 12185 / C2A): polC, DNA polymerase II large subunit (Q8THG5; by sequence model); dbh, DNA polymerase IV (Q8TIW3; by sequence model)
- Methanosarcina barkeri (strain Fusaro / DSM 804): polC, DNA polymerase II large subunit (Q46E19; by sequence model)
- Methanosarcina mazei (strain ATCC BAA-159 / DSM 3647 / Goe1 / Go1 / JCM 11833 / OCM 88) (Methanosarcina frisia): dbh2, DNA polymerase IV 2 (Q8PT42); polC, DNA polymerase II large subunit (Q8PXH2; by sequence model); dbh1, DNA polymerase IV 1 (Q8PYH6)
- Methanosphaera stadtmanae (strain ATCC 43021 / DSM 3091 / JCM 11832 / MCB-3): polC, DNA polymerase II large subunit (Q2NHG2; by sequence model)
- Methanospirillum hungatei JF-1 (strain ATCC 27890 / DSM 864 / NBRC 100397 / JF-1): polC, DNA polymerase II large subunit (Q2FSF9; by sequence model)
- Methanothrix thermoacetophila (strain DSM 6194 / JCM 14653 / NBRC 101360 / PT) (Methanosaeta thermophila): polC, DNA polymerase II large subunit (A0B8K5; by sequence model)
- Methylococcus capsulatus (strain ATCC 33009 / NCIMB 11132 / Bath): dnaE2, Error-prone DNA polymerase (Q605W1; by sequence model)
- Moloney murine leukemia virus (isolate Shinnick) (MoMLV): gag-pol, Gag-Pol polyprotein (P03355; by sequence model)
- Monkeypox virus (MPXV): OPG071, DNA polymerase (A0A7H0DN44; by similarity)
- Monodelphis domestica (Gray short-tailed opossum): DNTT, DNA nucleotidylexotransferase (O02789; by similarity)
- Moorella thermoacetica (strain ATCC 39073 / JCM 9320): dinB, DNA polymerase IV (Q2RJ46; by sequence model)
- Mouse intracisternal a-particle IL3 (IAP-IL3): Intracisternal A-particle Pol-related polyprotein (P12894; by sequence model)
- Mouse intracisternal a-particle MIA14 (IAP-MIA14): pol, Intracisternal A-particle Pol-related polyprotein (P11368; by sequence model)
- Mouse mammary tumor virus (strain BR6) (MMTV): gag-pro-pol, Gag-Pro-Pol polyprotein (P03365; by sequence model)
- Mouse mammary tumor virus (strain C3H) (MMTV): gag-pro-pol, Gag-Pro-Pol polyprotein (P11283; by sequence model)
- Murid herpesvirus 1 (strain Smith) (MuHV-1) (Mouse cytomegalovirus): UL54, DNA polymerase catalytic subunit (P27172)
- Murine leukemia virus (strain BM5 eco): gag-pol, Gag-pol polyprotein (Q7SVK7; by sequence model)
- Mycobacterium bovis (strain ATCC BAA-935 / AF2122/97): polA, DNA polymerase I (P0A551); dnaX, DNA polymerase III subunit gamma/tau (P63976); dnaE, DNA polymerase III subunit alpha (P63978); dinB1, DNA polymerase IV 1 (P63986); dinB2, DNA polymerase IV 2 (P63988); dnaE2, Error-prone DNA polymerase (Q7TWL9; by sequence model)
- Mycobacterium leprae (strain TN): polA, DNA polymerase I (P46835); dnaE, DNA polymerase III subunit alpha (Q9X7F0)
- Mycobacterium phage D29 (Mycobacteriophage D29): 44, DNA polymerase (O64235)
- Mycobacterium phage L5 (Mycobacteriophage L5): 44, DNA polymerase (Q05254)
- Mycobacterium tuberculosis (strain ATCC 25618 / H37Rv): holA, Probable DNA polymerase III subunit delta (P71730; by similarity); dinB2, DNA polymerase IV 2 (P9WNT1); dinB1, DNA polymerase IV 1 (P9WNT3); dnaE2, Error-prone DNA polymerase (P9WNT5); dnaE1, DNA polymerase III subunit alpha (P9WNT7); dnaX, DNA polymerase III subunit gamma/tau (P9WNT9); polA, DNA polymerase I (P9WNU5)
- Mycobacterium tuberculosis (strain CDC 1551 / Oshkosh): dinB2, DNA polymerase IV 2 (P9WNT0); dinB1, DNA polymerase IV 1 (P9WNT2); dnaE2, Error-prone DNA polymerase (P9WNT4); dnaE1, DNA polymerase III subunit alpha (P9WNT6); dnaX, DNA polymerase III subunit gamma/tau (P9WNT8); polA, DNA polymerase I (P9WNU4)
- Mycolicibacterium paratuberculosis (strain ATCC BAA-968 / K-10) (Mycobacterium paratuberculosis): dnaE2, Error-prone DNA polymerase (Q73U92; by sequence model)
- Mycoplasmoides genitalium (strain ATCC 33530 / DSM 19775 / NCTC 10195 / G37) (Mycoplasma genitalium): polC, DNA polymerase III PolC-type (P47277; by sequence model); dnaX, DNA polymerase III subunit gamma/tau (P47658); dnaE, DNA polymerase III subunit alpha (Q49405); holA, Probable DNA polymerase III subunit delta (Q49416)
- Mycoplasmoides pneumoniae (strain ATCC 29342 / M129 / Subtype 1) (Mycoplasma pneumoniae): polC, DNA polymerase III PolC-type (P75080; by sequence model); dnaX, DNA polymerase III subunit gamma/tau (P75177); dnaE, DNA polymerase III subunit alpha (P75404); holA, Probable DNA polymerase III subunit delta (Q50362)
- Mycoplasmopsis pulmonis (strain UAB CTIP) (Mycoplasma pulmonis): polC, DNA polymerase III PolC-type (P47729; by sequence model)
- Mycosarcoma maydis (Corn smut fungus) (Ustilago maydis): POL2, DNA polymerase epsilon catalytic subunit A (Q4PFV5; by similarity)
- Myxococcus xanthus: Retron Mx65 reverse transcriptase (P23071; by sequence model); Retron Mx162 reverse transcriptase (P23072; curator inference; PMID:2446773, PMID:2461359, PMID:2465091)
- Nanoarchaeum equitans (strain Kin4-M): polC, DNA polymerase II large subunit (Q74N29; by sequence model)
